A human signalling or metabolic network element (an asterisk marks a variant)

## Definition
X -> PI3K

## Steps
1) X activates PI3K (PIK3CA, PIK3CB, PIK3CD).

## Perturbants
K21854 (X)  X; HBV protein X

## Genes
PIK3CA; phosphatidylinositol-4,5-bisphosphate 3-kinase catalytic subunit alpha (GeneID 5290)
PIK3CB; phosphatidylinositol-4,5-bisphosphate 3-kinase catalytic subunit beta (GeneID 5291)
PIK3CD; phosphatidylinositol-4,5-bisphosphate 3-kinase catalytic subunit delta (GeneID 5293)

Name of this network: HBV HBx to PI3K signaling pathway
KEGG network element N00267, Homo sapiens
Type: Pathogen

## Network maps
Hepatocellular carcinoma (nt06263)
PI3K signaling (cancer) (nt06214)
Hepatitis B virus (HBV) (nt06162)

## Pathways
Hepatitis B (hsa05161)

## Diseases
Hepatocellular carcinoma (H00048)

## References
Zhang X et al. Effects of hepatitis B virus X protein on the development of liver cancer. J Lab Clin Med 147:58-66 (2006) doi:10.1016/j.lab.2005.10.003
Lin S and Zhang YJ. Interference of Apoptosis by Hepatitis B Virus. Viruses 9:230 (2017) doi:10.3390/v9080230
Lee YI et al. The hepatitis B virus-X protein activates a phosphatidylinositol 3-kinase-dependent survival signaling cascade. J Biol Chem 276:16969-77 (2001) doi:10.1074/jbc.M011263200
Park NH et al. Chronic hepatitis B in hepatocarcinogenesis. Postgrad Med J 82:507-15 (2006) doi:10.1136/pgmj.2006.047431
